PHB2 (SGD:S000003463)
Organism: Saccharomyces cerevisiae S288C
Type: Gene Ontology causal activity model

Annotated activities:
- PHB2 acts in protein folding [PMID 10835343]
- PHB2 acts in mitochondrion inheritance [PMID 12882345]
- PHB2 has no recorded molecular function [GO_REF:0000015]
- PHB2 acts in negative regulation of proteolysis [PMID 10207067]
Other statements:
- PHB2 (located in mitochondrial inner membrane) [PMID 9632789]
- PHB2 (located in mitochondrion) [PMID 14576278]